NEUROD4 (Homo sapiens): relations recorded in Comparative Toxicogenomics Database

NEUROD4 is affected by 4,4'-sulfonyldiphenol [PMID 31601247]; N-methyl-4-phenylpyridinium [PMID 24810058]; aflatoxin B1 [PMID 27153756]; benzo[a]pyrene [PMID 27901495]; clothianidin [PMID 31626844]; fulvestrant [PMID 31601247]; lead(0) [PMID 28903495].